FPS1, farnesyl diphosphate synthase 1 (Arabidopsis thaliana)

Lipid-related gene in the LIPID MAPS Proteome Database (LMP010206). Gene ID 834828. UniProt Q09152.

Synonyms: farnesyl diphosphate synthase 1; FARNESYL DIPHOSPHATE SYNTHASE 1; FPS1; MCA23.9; MCA23_9
Alternate names: farnesyl diphosphate synthase 1
EC Number: 2.5.1.10
Catalytic Activity: Dimethylallyl diphosphate + isopentenyl diphosphate = diphosphate + geranyl diphosphate.
Catalytic Activity: Geranyl diphosphate + isopentenyl diphosphate = diphosphate + (2E,6E)-farnesyl diphosphate.
Cofactor: Name=Mg(2+); Xref=ChEBI:CHEBI:18420; Evidence={ECO:0000250}; Note=Binds 3 Mg(2+) ions per subunit. {ECO:0000250};
Function: Catalyzes the sequential condensation of isopentenyl pyrophosphate with the allylic pyrophosphates, dimethylallyl pyrophosphate, and then with the resultant geranylpyrophosphate to the ultimate product farnesyl pyrophosphate.
Pathway: Isoprenoid biosynthesis; farnesyl diphosphate biosynthesis; farnesyl diphosphate from geranyl diphosphate and isopentenyl diphosphate: step 1/1.
Pathway: Isoprenoid biosynthesis; geranyl diphosphate biosynthesis; geranyl diphosphate from dimethylallyl diphosphate and isopentenyl diphosphate: step 1/1.
Similarity: Belongs to the FPP/GGPP synthase family. {ECO:0000305}.
Subcellular Location: Mitochondrion. Cytoplasm.
Tissue Specificity: The FPS1L mRNA accumulates preferentially in inflorescences, whereas the FPS1S mRNA is predominantly expressed in roots and inflorescences.
KEGG pathways: Biosynthesis of secondary metabolites; Terpenoid backbone biosynthesis
Reactome pathways: Activation of gene expression by SREBF (SREBP); Cholesterol biosynthesis
GO function: dimethylallyltranstransferase activity (IDA); geranyltranstransferase activity (IDA); metal ion binding (IEA)
GO process: cholesterol biosynthetic process (IEA); farnesyl diphosphate biosynthetic process (IDA); geranyl diphosphate biosynthetic process (IEA)
GO component: cytosol (IDA); mitochondrion (IEA)
Domains: Isoprenoid synthase domain; Polyprenyl synthetase